PerR regulon
Staphylococcus haemolyticus JCSC1435, RegPrecise 3

Biological process: Oxidative stress response
Effector: Hydrogen peroxide; Manganese ion, (Mn2+); Iron ion, (Fe2+)
Regulator family: FUR
Regulator locus tag: SH1102
Regulog: PerR - Staphylococcaceae
Regulator type: Transcription factor
Regulation mode: repressor
Size: 17 genes in 9 operons
Method: comparative genomics reconstruction; positions are relative to the first gene's start codon

Regulated operons:
Operon sufC-sufD-sufS-nifU-sufB
  Site: TTAAAATTATTATAA at -55 (score 5.7)
  sufC (SH2039): ABC transporter ATP-binding protein
  sufD (SH2038): hypothetical protein
  sufS (SH2037): hypothetical protein
  nifU (SH2036): hypothetical protein
  sufB (SH2035): hypothetical protein
Operon perR
  Site: TAATAATTATTATTA at -35 (score 5.6)
  perR (SH1102): peroxide-responsive repressor PerR
Operon katA
  Site: TTATAATTATTATAA at -37 (score 6)
  katA (SH1573): catalase
Operon hemE-hemH-hemY
  Site: TAAGAATGATTTTAA at -32 (score 5.1)
  hemE (SH1128): uroporphyrinogen-III decarboxylase
  hemH (SH1129): ferrochelatase
  hemY (SH1130): protoporphyrinogen oxidase
Operon fur
  Site: TTAAAATGATTATAA at -40 (score 5.5)
  fur (SH1418): iron uptake regulatory protein Fur
Operon ftnA
  Site: TTATAATAATTATTA at -99 (score 5.8)
  ftnA (SH1060): ferritin
Operon dps
  Sites: TTATAATCATTATAA at -71 (score 5.8); TAATAATAATTGTAA at -54 (score 5.2)
  dps (SH0895): metalloregulation DNA-binding stress protein
Operon bcp-SA1679
  Site: ATATAATTAATATAA at -34 (score 5)
  bcp (SH1098): bacterioferritin comigratory protein
  SA1679 (SH1099): putative phosphoglycerate dehydrogenase
Operon ahpC-ahpF
  Site: TTAGAATTATTATAA at -77 (score 5.8)
  ahpC (SH2592): alkyl hydroperoxide reductase subunit C
  ahpF (SH2593): alkyl hydroperoxide reductase subunit F
